Thiamine diphosphate biosynthesis in Schizosaccharomyces pombe (strain 972 / ATCC 24843) (Fission yeast)

Class: Cofactor biosynthesis

Member: 4-amino-5-hydroxymethyl-2-methylpyrimidine phosphate synthase, gene nmt1, UniProt P36597, EC 2.-.-.-
  N(6)-(pyridoxal phosphate)-L-lysyl-[4-amino-5-hydroxymethyl-2-methylpyrimidine phosphate synthase] + L-histidyl-[4-amino-5-hydroxymethyl-2-methylpyrimidine phosphate synthase] + 2 Fe(3+) + 4 H2O => L-lysyl-[4-amino-5-hydroxymethyl-2-methylpyrimidine phosphate synthase] + (2S)-2-amino-5-hydroxy-4-oxopentanoyl-[4-amino-5-hydroxymethyl-2-methylpyrimidine phosphate synthase] + 4-amino-2-methyl-5-(phosphooxymethyl)pyrimidine + 3-oxopropanoate + 2 Fe(2+) + 2 H(+) [RHEA:65756]
  Cofactors: Fe cation
  Location: Cytoplasm. Nucleus
  Function: Responsible for the formation of the pyrimidine heterocycle in the thiamine biosynthesis pathway. Catalyzes the formation of hydroxymethylpyrimidine phosphate (HMP-P) from histidine and pyridoxal phosphate (PLP). The protein uses PLP and the active site histidine to form HMP-P, generating an inactive enzyme. The enzyme can only undergo a single turnover, which suggests it is a suicide enzyme.
  Evidence for the pathway: curator inference (PMID:2358444)

Sub-pathway: 4-amino-2-methyl-5-diphosphomethylpyrimidine from 5-amino-1-(5-phospho-D-ribosyl)imidazole
Step 2 of 3: Putative hydroxymethylpyrimidine/phosphomethylpyrimidine kinase 1, gene SPBP8B7.17c, UniProt O94265, EC 2.7.1.49, 2.7.4.7
  4-amino-5-hydroxymethyl-2-methylpyrimidine + ATP = 4-amino-2-methyl-5-(phosphooxymethyl)pyrimidine + ADP + H(+) [RHEA:23096]
  4-amino-2-methyl-5-(phosphooxymethyl)pyrimidine + ATP = 4-amino-2-methyl-5-(diphosphooxymethyl)pyrimidine + ADP [RHEA:19893]
  Location: Cytoplasm. Nucleus
  Function: Catalyzes the phosphorylation of hydroxymethylpyrimidine phosphate (HMP-P) to HMP-PP, and of HMP to HMP-P.
Step 2 of 3: Putative hydroxymethylpyrimidine/phosphomethylpyrimidine kinase 2, gene SPBP8B7.18c, UniProt O94266, EC 2.7.1.49, 2.7.4.7
  4-amino-5-hydroxymethyl-2-methylpyrimidine + ATP = 4-amino-2-methyl-5-(phosphooxymethyl)pyrimidine + ADP + H(+) [RHEA:23096]
  4-amino-2-methyl-5-(phosphooxymethyl)pyrimidine + ATP = 4-amino-2-methyl-5-(diphosphooxymethyl)pyrimidine + ADP [RHEA:19893]
  Location: Cytoplasm
  Function: Catalyzes the phosphorylation of hydroxymethylpyrimidine phosphate (HMP-P) to HMP-PP, and of HMP to HMP-P.
Step 2 of 3: Putative hydroxymethylpyrimidine/phosphomethylpyrimidine kinase C18B5.05c, gene SPCC18B5.05c, UniProt Q9USL6, EC 2.7.1.49, 2.7.4.7
  4-amino-5-hydroxymethyl-2-methylpyrimidine + ATP = 4-amino-2-methyl-5-(phosphooxymethyl)pyrimidine + ADP + H(+) [RHEA:23096]
  4-amino-2-methyl-5-(phosphooxymethyl)pyrimidine + ATP = 4-amino-2-methyl-5-(diphosphooxymethyl)pyrimidine + ADP [RHEA:19893]
  Location: Cytoplasm. Nucleus
Step 3 of 3: Putative hydroxymethylpyrimidine/phosphomethylpyrimidine kinase 1, gene SPBP8B7.17c, UniProt O94265, EC 2.7.1.49, 2.7.4.7
  4-amino-5-hydroxymethyl-2-methylpyrimidine + ATP = 4-amino-2-methyl-5-(phosphooxymethyl)pyrimidine + ADP + H(+) [RHEA:23096]
  4-amino-2-methyl-5-(phosphooxymethyl)pyrimidine + ATP = 4-amino-2-methyl-5-(diphosphooxymethyl)pyrimidine + ADP [RHEA:19893]
  Location: Cytoplasm. Nucleus
  Function: Catalyzes the phosphorylation of hydroxymethylpyrimidine phosphate (HMP-P) to HMP-PP, and of HMP to HMP-P.
Step 3 of 3: Putative hydroxymethylpyrimidine/phosphomethylpyrimidine kinase 2, gene SPBP8B7.18c, UniProt O94266, EC 2.7.1.49, 2.7.4.7
  4-amino-5-hydroxymethyl-2-methylpyrimidine + ATP = 4-amino-2-methyl-5-(phosphooxymethyl)pyrimidine + ADP + H(+) [RHEA:23096]
  4-amino-2-methyl-5-(phosphooxymethyl)pyrimidine + ATP = 4-amino-2-methyl-5-(diphosphooxymethyl)pyrimidine + ADP [RHEA:19893]
  Location: Cytoplasm
  Function: Catalyzes the phosphorylation of hydroxymethylpyrimidine phosphate (HMP-P) to HMP-PP, and of HMP to HMP-P.
Step 3 of 3: Putative hydroxymethylpyrimidine/phosphomethylpyrimidine kinase C18B5.05c, gene SPCC18B5.05c, UniProt Q9USL6, EC 2.7.1.49, 2.7.4.7
  4-amino-5-hydroxymethyl-2-methylpyrimidine + ATP = 4-amino-2-methyl-5-(phosphooxymethyl)pyrimidine + ADP + H(+) [RHEA:23096]
  4-amino-2-methyl-5-(phosphooxymethyl)pyrimidine + ATP = 4-amino-2-methyl-5-(diphosphooxymethyl)pyrimidine + ADP [RHEA:19893]
  Location: Cytoplasm. Nucleus
  Function: Catalyzes the phosphorylation of hydroxymethylpyrimidine phosphate (HMP-P) to HMP-PP, and of HMP to HMP-P.

Sub-pathway: 4-methyl-5-(2-phosphoethyl)-thiazole from 5-(2-hydroxyethyl)-4-methylthiazole
Step 1 of 1: Probable thiamine biosynthetic bifunctional enzyme, gene thi4, UniProt P40386, EC 2.5.1.3, 2.7.1.50
  2-[(2R,5Z)-2-carboxy-4-methylthiazol-5(2H)-ylidene]ethyl phosphate + 4-amino-2-methyl-5-(diphosphooxymethyl)pyrimidine + 2 H(+) = thiamine phosphate + CO2 + diphosphate [RHEA:47844]
  2-(2-carboxy-4-methylthiazol-5-yl)ethyl phosphate + 4-amino-2-methyl-5-(diphosphooxymethyl)pyrimidine + 2 H(+) = thiamine phosphate + CO2 + diphosphate [RHEA:47848]
  4-methyl-5-(2-phosphooxyethyl)-thiazole + 4-amino-2-methyl-5-(diphosphooxymethyl)pyrimidine + H(+) = thiamine phosphate + diphosphate [RHEA:22328]
  5-(2-hydroxyethyl)-4-methylthiazole + ATP = 4-methyl-5-(2-phosphooxyethyl)-thiazole + ADP + H(+) [RHEA:24212]
  Cofactors: Mg(2+)
  Function: Condenses 4-methyl-5-(beta-hydroxyethyl)thiazole monophosphate (THZ-P) and 2-methyl-4-amino-5-hydroxymethyl pyrimidine pyrophosphate (HMP-PP) to form thiamine monophosphate (TMP).

Sub-pathway: thiamine phosphate from 4-amino-2-methyl-5-diphosphomethylpyrimidine and 4-methyl-5-(2-phosphoethyl)-thiazole
Step 1 of 1: Probable thiamine biosynthetic bifunctional enzyme, gene thi4, UniProt P40386, EC 2.5.1.3, 2.7.1.50
  2-[(2R,5Z)-2-carboxy-4-methylthiazol-5(2H)-ylidene]ethyl phosphate + 4-amino-2-methyl-5-(diphosphooxymethyl)pyrimidine + 2 H(+) = thiamine phosphate + CO2 + diphosphate [RHEA:47844]
  2-(2-carboxy-4-methylthiazol-5-yl)ethyl phosphate + 4-amino-2-methyl-5-(diphosphooxymethyl)pyrimidine + 2 H(+) = thiamine phosphate + CO2 + diphosphate [RHEA:47848]
  4-methyl-5-(2-phosphooxyethyl)-thiazole + 4-amino-2-methyl-5-(diphosphooxymethyl)pyrimidine + H(+) = thiamine phosphate + diphosphate [RHEA:22328]
  5-(2-hydroxyethyl)-4-methylthiazole + ATP = 4-methyl-5-(2-phosphooxyethyl)-thiazole + ADP + H(+) [RHEA:24212]
  Cofactors: Mg(2+)
  Function: Condenses 4-methyl-5-(beta-hydroxyethyl)thiazole monophosphate (THZ-P) and 2-methyl-4-amino-5-hydroxymethyl pyrimidine pyrophosphate (HMP-PP) to form thiamine monophosphate (TMP).
